Sulfinpyrazone
organism not stated, Comparative Toxicogenomics Database, MeSH D013442

Interactions in context:
- Sulfinpyrazone inhibits the reaction [ABCC2 protein results in increased export of Vinblastine] (PMID 11834888)
